Relations of Homo sapiens GABPB1 in Comparative Toxicogenomics Database, through Pathway Commons

GABPB1 is affected by 5-aza-2'-deoxycytidine [PMID 23300844]; Butylbenzyl phthalate [PMID 26520405]; MeIQx [PMID 20816883]; N(alpha)-methyl-L-tryptophan [PMID 31054353]; Resveratrol [PMID 23557933]; acrolein [PMID 32845096]; all-trans-retinoic acid [PMID 33167477]; antimycin A [PMID 33512557]; aristolochic acid A [PMID 33212167]; benzo[a]pyrene [PMID 27901495]; bisphenol A [PMID 29275510, 33221593, 36841186, 37691111]; butanal [PMID 26079696]; cadmium atom [PMID 24376830]; cisplatin [PMID 23300844, 27392435]; copper(II) sulfate [PMID 19549813]; crocidolite asbestos [PMID 29523930]; cyclosporin A [PMID 25562108]; deguelin [PMID 33512557]; dicrotophos [PMID 28302478]; formaldehyde [PMID 20655997]; methyl methanesulfonate [PMID 23649840, 26011545]; nickel atom [PMID 25583101]; ozone [PMID 32845096]; rotenone [PMID 33512557]; silicon dioxide [PMID 25895662].
GABPB1 is affected by sunitinib [PMID 31533062]; trichostatin A [PMID 24935251, 28542535]; valproic acid [PMID 17292431, 21427059, 22083351, 23179753, 25979313, 27188386]; vorinostat [PMID 22083351].